MNXR123786: cystathionine beta-synthase

Reaction: hydrogen sulfide + H(+) + L-lanthionine = 2 L-cysteine
Mass and charge balanced.
Compounds:
- hydrogen sulfide (MNXM1366460; chebi:29919), HS, charge -1, SMILES [H][S-]
- H(+) (MNXM1; mnx:PROTON), H, charge 1, SMILES [H+]
- L-lanthionine (MNXM732707; chebi:178193), C6H12N2O4S, charge 0, SMILES [NH3+][C@@H](CSC[C@H]([NH3+])C(=O)[O-])C(=O)[O-]
- L-cysteine (MNXM738068; chebi:35235), C3H7NO2S, charge 0, SMILES [NH3+][C@@H](CS)C(=O)[O-]
EC numbers: 4.2.1.22 (cystathionine beta-synthase)

The same reaction in each source database:
- MetaCyc RXN66-534: 2 L-cysteine <=> lanthionine + hydrogen sulfide
- Rhea 68648: 2 L-cysteine = L-lanthionine + hydrogen sulfide + H(+)
- ModelSEED rxn45530: 2 L-Cysteine = H+ + H2S + Lanthionine
